MNXR171646: reaction in the MetaNetX namespace

Reaction: H(+) (MNXM1) + ADP (MNXM40333) + N(6)-(3-O-phospho-D-ribulosyl)-L-lysine (MNXM747748) = ATP (MNXM3) + N(6)-(D-ribulosyl)-L-lysine (MNXM747747)
Mass and charge balanced.
Compounds:
- H(+) (MNXM1; mnx:PROTON), H, charge 1, SMILES [H+]
- ADP (MNXM40333; chebi:456216), C10H12N5O10P2, charge -3, SMILES NC1=NC=NC2=C1N=CN2[C@@H]1O[C@H](COP(=O)([O-])OP(=O)([O-])[O-])[C@@H](O)[C@H]1O
- N(6)-(3-O-phospho-D-ribulosyl)-L-lysine (MNXM747748; chebi:144611), C11H22N2O9P, charge -1, SMILES [NH3+][C@@H](CCCC[NH2+]CC(=O)[C@H](OP(=O)([O-])[O-])[C@H](O)CO)C(=O)[O-]
- ATP (MNXM3; chebi:30616), C10H12N5O13P3, charge -4, SMILES NC1=NC=NC2=C1N=CN2[C@@H]1O[C@H](COP(=O)([O-])OP(=O)([O-])OP(=O)([O-])[O-])[C@@H](O)[C@H]1O
- N(6)-(D-ribulosyl)-L-lysine (MNXM747747; chebi:144590), C11H23N2O6, charge 1, SMILES [NH3+][C@@H](CCCC[NH2+]CC(=O)[C@H](O)[C@H](O)CO)C(=O)[O-]

The same reaction in each source database:
- Rhea 61400: N(6)-(D-ribulosyl)-L-lysine + ATP = N(6)-(3-O-phospho-D-ribulosyl)-L-lysine + ADP + H(+)
